Pathway figure: Diagram revealing the impact of p62 on the initiation and development of tumors in prostate tissues through the Keap1/Nrf2/ARE pathway
Paper: p62 promotes proliferation, apoptosis-resistance and invasion of prostate cancer cells through the Keap1/Nrf2/ARE axis. Ganggang Jiang, et al. Oncol Rep. 2020 May;43(5):1547-1557. PMC7107779, F7
Automatic matches of the figure's words to Homo sapiens gene names (unchecked): KEAP1, NQO1, GCLM

Caption: Diagram revealing the impact of p62 on the initiation and development of tumors in prostate tissues through the Keap1/Nrf2/ARE pathway. Keap1/Nrf2/ARE, Kelch-like ECH-associated protein 1/nuclear factor erytheroid-derived 2-like 2/antioxidant response element.
